itga2b (ZFIN:ZDB-GENE-051031-1)
Organism: Danio rerio
Type: Gene Ontology causal activity model

Annotated activities:
- itga2b acts causally upstream of or within endothelial cell proliferation [PMID 19700757]
- itga2b acts causally upstream of or within angiogenesis [PMID 19700757]
- itga2b acts causally upstream of or within blood coagulation [PMID 19109564]
- itga2b has protein binding [PMID 17626277]
Other statements:
- itga2b (part of integrin complex) [PMID 17626277]